MNXR178894: TRANS-RXNAVI-26524.ce.brachyexp.CPD-9394_CPD-9394

Reaction: PMF (MNXM01) [side 1] + alpha-abequopyranose (MNXM1364220) [side 1] = PMF (MNXM01) [side 2] + alpha-abequopyranose (MNXM1364220) [side 2]
Mass and charge balanced. Transport between compartments.

The same reaction in each source database:
- ModelSEED rxn29608 (TRANS-RXNAVI-26524.ce.brachyexp.CPD-9394_CPD-9394): H+ [outside] + Abequose [outside] = H+ [inside] + Abequose [inside]
